Glucoerysolin
KEGG compound C08410
Also called: 4-Methylsulfonylbutyl glucosinolate

Properties
  Formula: C12H23NO11S3
  Exact mass: 453.0433
  Mol weight: 453.5061

Classification
  Phytochemical compounds > Amino acid related compounds > Glucosinolates > Glucosinolates derived from methionine

Cross-references
  CAS: 74542-16-8
  PubChem: 10606
  ChEBI: 5405
  NIKKAJI: J285.445G
